THF recycling in Arabidopsis thaliana
Subsystem of OptFlux repository model Arabidopsis_core_model, a genome-scale metabolic model of Arabidopsis thaliana. It holds 3 reactions and 4 genes.

1. For dehydrogenase, EC 1.2.1.2
   CO2, carbon dioxide + NADH <=> NAD+ + Formate  (chloroplast)
   Genes: FDH

2. For-THF ligase, EC 6.3.4.3
   H+, proton + ATP + Formate + 5,6,7,8-Tetrahydrofolate => ADP + Orthophosphate + 10-Formyltetrahydrofolate  (chloroplast)
   Genes: THFS

3. Dihydrofolate reductase, EC 1.5.1.3
   NADPH + Dihydrofolate => NADP+ + 5,6,7,8-Tetrahydrofolate  (cytosol)
   Genes: AT2G21550 or THY-1